Valine
Mus musculus, Comparative Toxicogenomics Database, MeSH D014633

Interactions in context:
- [APP protein mutant form co-treated with PSEN1 protein mutant form] results in increased abundance of Valine (PMID 39172838)
- PF-06840003 inhibits the reaction [[APP protein mutant form co-treated with PSEN1 protein mutant form] results in increased abundance of Valine] (PMID 39172838)

Effects on cell and tissue processes:
- [bisphenol S affects amino acid biosynthetic process] which results in increased abundance of Valine, in Liver (PMID 31778932)
- [Dietary Fats affects amino acid biosynthetic process] which results in decreased abundance of Valine, in Serum (PMID 33070067)
- [endosulfan sulfate affects amino acid biosynthetic process] which results in decreased abundance of Valine, in Serum (PMID 33070067)
- [penconazole affects amino acid biosynthetic process] which results in increased abundance of Valine, in Liver (PMID 31733957)
- [Dextran Sulfate affects amino acid metabolic process] which results in increased abundance of Valine, in Colon (PMID 37385329)
- [[sodium arsenate results in increased abundance of Arsenic] which affects amino acid metabolic process] which affects the abundance of Valine, in Serum (PMID 37759824)
- [sodium p-perfluorous nonenoxybenzene sulfonate affects amino acid metabolic process] which results in increased abundance of Valine, in Serum (PMID 35377151)
- [[Vehicle Emissions results in increased abundance of Particulate Matter] which affects amino acid metabolic process] which results in increased abundance of Valine, in Myocytes, Cardiac, Cell Line (PMID 36246901)
- [bisphenol S affects cellular response to xenobiotic stimulus] which results in increased abundance of Valine, in Liver (PMID 30145421)
- [diosbulbin B results in increased response to chemical] which results in increased abundance of Valine, in Liver (PMID 32148032)
- [decabromodiphenyl ethane affects valine metabolic process] which results in increased abundance of Valine, in Liver (PMID 35817173)
